Curated chemical-gene interactions, Comparative Toxicogenomics Database
Organism: Rattus norvegicus

Interactions in context:
- the compound inhibits the reaction [SLC22A8 protein results in increased uptake of estrone sulfate] (PMID 10224140)

Compound: Vanilmandelic Acid (MeSH D014642)
